# Cdc25 family phosphatase
KEGG ortholog K18065
Symbol: CDC25
EC: 3.1.3.48, 1.20.4.1

Functional classification
* KEGG Orthology (KO) > Brite Hierarchies > Protein families: metabolism > Protein phosphatases and associated proteins
* Enzymes > 1. Oxidoreductases > 1.20  Acting on phosphorus or arsenic in donors > 1.20.4  With disulfide as acceptor > 1.20.4.1  arsenate reductase (glutathione/glutaredoxin)
* Enzymes > 3. Hydrolases > 3.1  Acting on ester bonds > 3.1.3  Phosphoric-monoester hydrolases > 3.1.3.48  protein-tyrosine-phosphatase
* Protein phosphatases and associated proteins > Protein tyrosine phosphatases (PTPs) > Class III PTPs > CDC25s

Genes in model organisms
* Arabidopsis thaliana (thale cress): CDC25
* Oryza sativa japonica (Japanese rice): ACR2.2, ACR2.1

Cross-references
* GO: 0004725 0008794

References
* Landrieu I et al. A small CDC25 dual-specificity tyrosine-phosphatase isoform in Arabidopsis thaliana. Proc Natl Acad Sci U S A 101:13380-5 (2004) doi:10.1073/pnas.0405248101
